Organism: Arabidopsis thaliana
Source: PlantGSEA

Genes (376):
UGT78D1, AT2G25510, AT2G39580, SPDS3, TPS1, AT5G01015, AT1G03560, LRS1, AT5G17900, AT3G12685, AT5G66950, AT1G66100, GLU1, AT2G32040, AT1G47740, AT3G22104, OST1, AT5G46420, AT2G20050, HR4, GATL7, CINV2, AT3G16780, AT1G15810, ARGAH2,
SGT1B, AT5G50740, AOR, AT2G45520, GTB1, AT3G06410, AT3G46960, AT1G19650, AT4G28740, FTSH8, LSF2, MRL7-L, CFM3A, AT1G62730, AT4G19420, LACS8, AT5G40660, AT1G17990, AT4G10480, AT5G48340, SR45, AGAL2, XPB1, MK, AT4G27560,
CFM3B, HTA7, G3Pp4, AT5G20290, AT3G22970, AT3G07300, RP1, KLCR2, RPS15, TRANS11, XPB2, AT3G18190, AT2G32450, TMK1, AT2G44060, AT2G34510, TRM17, ATKDSA2, AT1G11410, DG1, AT4G30620, RPP13, BSM, AT5G37360, KEA2,
scpl42, DFR, PDIL1-5, AT3G57630, AT5G53500, AT1G11090, KAT5, MSRB6, AT1G75760, AT3G44620, BGLU40, CB5-B, HON4, AT5G61570, AT3G60810, AT5G53080, AT5G38520, XXT5, AT1G51160, AT1G58807, AT3G06440, AT4G33670, ChlAKR, AT3G19680, ARGAH1,
AT2G44120, AT5G49410, AT1G34380, AT3G04650, G6PD1, AT3G60370, AT5G45170, EXL3, OCP3, AT4G28780, AT2G44420, VTE1, APS3, ANNAT1, AT5G13770, AT1G67120, AT2G17280, AT4G29390, AT1G70100, CRS1, BGAL8, AT1G04350, AT3G52740, ROP2, FZL,
NUDT11, AT5G24970, CAT2, AT4G03140, AT1G68600, AT1G75730, INV-E, AT2G40780, XRN4, OXA1L, CLC-A, AT5G01010, AT1G64680, ACT11, TGA7, AT4G22530, EMB3010, AT4G32190, AT1G72180, NDP1, EMB2369, AT4G08280, AT3G60245, AT4G29490, AT1G54050,
AT5G59900, CCB1, PDLP3, EIF4E, SEX4, AT1G08750, ABCI16, FLN1, AT2G05830, GBSS1, PTAC12, ABCI7, APL3, DOT4, XPL1, AT1G09680, AT5G42310, AT4G19400, OEP16-1, SUVH3, MIPS1, PnsB5, AT1G49380, AT2G16990, AT5G19500,
AT3G13000, ISA3, AT4G22720, PAD1, AT3G24190, AT5G51140, TT5, SRT2, VSP1, AT2G37190, AT3G15140, MLP43, PAA1, AT4G19670, SPL4, AT5G11410, AT5G14450, PAP1, CXIP2, GYRA, iqd2, AT1G31500, AT4G35910, AT5G44680, PGM,
ARFB1A, CRR28, AT4G08580, ACD6, AT1G67950, MSL6, AT5G06060, AT1G66130, AT5G23690, ARR6, AT3G09050, AT2G41890, AT1G59124, XTH28, AT3G29185, AT5G12440, TAR2, FTSH1, BPC2, AT5G38690, APG1, AT5G52810, AT5G67150, EMB1241, AT1G65220,
AT5G37990, AT5G03900, AT4G02340, AT3G52390, AT3G43740, AT1G18540, ALDH11A3, AT1G31550, cPT4, DCP2, MSH2, CPSRP54, FMO GS-OX3, AT1G28400, AT2G38370, BAM5, AT1G71480, AT2G24420, BPG2, AT5G59130, ATO, ARO2, AT3G59300, AT4G00090, ABF3,
PPa2, AT5G39980, AT5G40600, WSIP2, REV3, PRL, AT1G50450, AT1G19690, GSTU16, EIF3G1, MES12, NUDX27, BAM6, AT4G27240, AT1G75900, AT2G01090, ATP3, GLX1, AT3G26080, ENO1, PDE338, PTAC14, AKR2, AT3G57000, AT1G08610,
ICR1, DiT1, AT4G24175, VSP2, AT3G02790, MPK9, AT3G50790, SUC2, MPK19, NTRC, EMB2729, AT5G09670, BBX27, AT5G67290, WDL1, AT5G56910, AT4G27570, ATDUF1, AT5G13520, Lhca5, PDIL1-6, BEH2, FIM1, AT4G01400, AT1G67360,
AT4G39960, ATB' DELTA, AT2G35840, AT3G12930, PPC2, AT4G23620, AIR9, UGT80B1, LUL1, AT2G37240, EXL5, CYB-1, AT1G18020, AT2G28605, AT3G30300, TSBtype2, AT3G46210, BGL2, CYP72A11, DTX35, AT4G13800, SULTR4;2, EMB2777, SEP2, AT3G19480,
PLAT1, TUA5, AT5G19850, CHLM, AT1G70790, SCY2, TUA3, AT5G43150, CT-BMY, AT3G02690, AT1G09390, AT2G35155, AT3G47070, AT5G49945, emb1796, AT1G79600, TBL16, MAM1, MYB4, SULA, ABA1, AT5G12980, PDF1B, BRXL4, PnsB2,
AT4G08690, PRP39, LACS3, AT3G48710, HK2, XTH9, MBD10, AT5G67130, NPGR1, Hop1, AT5G57250, ENODL17, AT3G60480, AT5G52030, RPP4, AT5G59480, AT3G26070, AT1G06790, THE1, AT4G10060, emb2458, LAZ1, PK1B, Cand1, ACD2,
AT3G21300

Gene list: MOROHASHI_META-ANALYSIS_WT/GL1_DN
Down-regulated genes from meta-analysis (q<0.05) by WT/gl1 (Table S 2 PubmedID:19247443)
Collection: Literature
